RHEA:34987: (S)-lactate(in) = (S)-lactate(out)

Left side:
- (S)-lactate (inside): CHEBI:16651; formula C3H5O3, charge -1; SMILES C[C@H](O)C(=O)[O-]
Right side:
- (S)-lactate (outside): CHEBI:16651; formula C3H5O3, charge -1; SMILES C[C@H](O)C(=O)[O-]
Reaction SMILES (left to right): C[C@H](O)C(=O)[O-]>>C[C@H](O)C(=O)[O-]
Status: approved, transport across a membrane, chemically balanced.

Enzymes curated in Swiss-Prot (3 proteins, 3 organisms):
- Homo sapiens (Human): AQP9, Aquaporin-9 (O43315; experimental; PMID:10564231, PMID:35054513)
- Mus musculus (Mouse): Aqp9, Aquaporin-9 (Q9JJJ3; curator inference; PMID:32748371)
- Rattus norvegicus (Rat): Aqp9, Aquaporin-9 (P56627; by similarity)
